Reaction: all-trans-retinal (MNXM1364167) [side 1] + H(+) (MNXM1) [side 1] + ADP (MNXM40333) [side 1] + phosphate (MNXM9) [side 1] = all-trans-retinal (MNXM1364167) [side 2] + ATP (MNXM3) [side 1] + H2O (WATER) [side 1]
Mass and charge balanced. Transport between compartments.
Compounds:
- all-trans-retinal (MNXM1364167; chebi:17898), C20H28O, charge 0, SMILES CC1=C(/C=C/C(C)=C/C=C/C(C)=C/C=O)C(C)(C)CCC1
- H(+) (MNXM1; mnx:PROTON), H, charge 1, SMILES [H+]
- ADP (MNXM40333; chebi:456216), C10H12N5O10P2, charge -3, SMILES NC1=NC=NC2=C1N=CN2[C@@H]1O[C@H](COP(=O)([O-])OP(=O)([O-])[O-])[C@@H](O)[C@H]1O
- phosphate (MNXM9; chebi:43474), HO4P, charge -2, SMILES [H]OP(=O)([O-])[O-]
- ATP (MNXM3; chebi:30616), C10H12N5O13P3, charge -4, SMILES NC1=NC=NC2=C1N=CN2[C@@H]1O[C@H](COP(=O)([O-])OP(=O)([O-])OP(=O)([O-])[O-])[C@@H](O)[C@H]1O
- H2O (WATER; mnx:WATER), H2O, charge 0, SMILES [H]O[H]

The same reaction in each source database:
- BiGG: ADP C10H12N5O10P2 [cytosol] + H+ [cytosol] + Phosphate [cytosol] + All-trans-Retinal [cytosol] = ATP C10H12N5O13P3 [cytosol] + H2O H2O [cytosol] + All-trans-Retinal [extracellular]
- VMH: Water [cytosol] + ATP [cytosol] + retinal [extracellular] => h [cytosol] + ADP [cytosol] + hydrogenphosphate [cytosol] + retinal [cytosol]

Names: Vitamin Transport by ABCa4

Source identifiers: BiGG RETABCtc, VMH RETABCtc
MetaNetX MNXR162542
